Regulon: serC regulon
Organism: Paracoccus denitrificans PD1222
Source: RegPrecise 3
Regulator type: RNA regulatory element
Size: 2 genes in 1 operons
Method: comparative genomics reconstruction; positions are relative to the first gene's start codon
Biological process: Serine biosynthesis
Regulator family: RF00517
Regulog: serC - Rhodobacterales

Regulated operons:
Operon serC-serA
  Element: AGCGGGACACGCCGC... at -50 (score 59.5)
  serC (Pden_0813): Phosphoserine aminotransferase (EC 2.6.1.52)
  serA (Pden_0814): D-3-phosphoglycerate dehydrogenase (EC 1.1.1.95)
